EC 2.1.1.339: xanthohumol 4-O-methyltransferase

Class: Transferases (EC 2.-.-.-) > Transferring one-carbon groups (EC 2.1.-.-) > Methyltransferases (EC 2.1.1.-)
Reaction catalysed:
- xanthohumol + S-adenosyl-L-methionine = 4-O-methylxanthohumol + S-adenosyl-L-homocysteine + H(+)
Rhea reactions: xanthohumol + S-adenosyl-L-methionine = 4-O-methylxanthohumol + S-adenosyl-L-homocysteine + H(+) (RHEA:51704)
Comments:
- The enzyme from hops (Humulus lupulus) has a broad substrate specificity.
- The best substrates in vitro are resveratrol, desmethylxanthohumol, chalconaringenin and isoliquiritigenin.
Pathways recorded on its proteins:
- Secondary metabolite biosynthesis (1)

Swiss-Prot proteins (1 in 1 organisms):
- Humulus lupulus (European hop): OMT2 (B0ZB56)
